Reaction: maleate + NH4(+) = maleamate + H2O
Mass and charge balanced.
Compounds:
- maleate (MNXM1239; chebi:30780), C4H2O4, charge -2, SMILES O=C([O-])/C=C\C(=O)[O-]
- NH4(+) (MNXM729302; chebi:28938), H4N, charge 1, SMILES [H][N+]([H])([H])[H]
- maleamate (MNXM902; chebi:16146), C4H4NO3, charge -1, SMILES NC(=O)/C=C\C(=O)[O-]
- H2O (WATER; mnx:WATER), H2O, charge 0, SMILES [H]O[H]

The same reaction in each source database:
- BiGG: H+ + Maleate + Ammonia = H2O H2O + Maleamate
- BiGG: Ammonium + Maleate = H2O H2O + Maleamate
- KEGG: Maleic acid + Ammonia <=> Maleamate + H2O
- MetaCyc: maleamate + H2O => maleate + ammonium
- Rhea: maleamate + H2O = maleate + NH4(+)
- SABIO-RK: NH3 + Maleate = H2O + Maleamate
- ModelSEED: NH3 + Maleate = H2O + Maleamate
- ModelSEED: H2O + Maleamate = NH3 + Maleate

Names: Pyrazinamidase; maleamate amidohydrolase; Maleamic acid deamidase; NicF; R03540; PYRZAM
EC numbers: 3.5.1.107 (maleamate amidohydrolase)
Source identifiers: BiGG MALMDA, BiGG PYRZAM, KEGG R03540, MetaCyc RXN-646, Rhea 27385, SABIO-RK 3324, ModelSEED rxn02523, ModelSEED rxn30544
MetaNetX MNXR145500
